Data on one enzyme class from the literature (BRENDA) (part 1 of 2)
Reaction: 7,8-dihydroneopterin 3'-triphosphate = 6-pyruvoyl-5,6,7,8-tetrahydropterin + Triphosphate
Reaction and mechanism in Homo sapiens: 7,8-dihydroneopterin 3'-triphosphate = 6-pyruvoyl-5,6,7,8-tetrahydropterin + triphosphate (the enzyme catalyzes the elimination of triphosphate as well as a series of tautomerization reactions. Incorporation of protons into positions C6 and C3' of the product) [Bracher 1998]
Natural substrates and products in Homo sapiens: 6-(L-erythro-1,2-dihydroxypropyl 3-triphosphate)-7,8-dihydropterin -> 6-(1,2-dioxopropyl)-5,6,7,8-tetrahydropterin + triphosphate (the enzyme catalyzes the second step in the tetrahydrobiopterin biosynthetic pathway) [Thöny 1993, Woo 2002a, Leitner 2003, Linscheid 1998]; 7,8-dihydroneopterin triphosphate -> 6-pyruvoyl-5,6,7,8-tetrahydropterin + triphosphate (assay at) [Guzman 1992, Takikawa 1986a, Ashida 1993, Takikawa 1986b]; 6-(L-erythro-1,2-dihydroxypropyl 3-triphosphate)-7,8-dihydropterin -> 6-(1,2-dioxopropyl)-5,6,7,8-tetrahydropterin + triphosphate (rate-limiting enzyme in the synthesis of human tetrahydrobiopterin) [Burgisser 1994]; 6-(L-erythro-1,2-dihydroxypropyl 3-triphosphate)-7,8-dihydropterin -> 6-(1,2-dioxopropyl)-5,6,7,8-tetrahydropterin + triphosphate (the enzyme catalyzes the first step in the conversion of 7,8-dihydroneopterin triphosphate to tetrahydrobiopterin) [Takikawa 1986b]; 6-(L-erythro-1,2-dihydroxypropyl 3-triphosphate)-7,8-dihydropterin -> 6-(1,2-dioxopropyl)-5,6,7,8-tetrahydropterin + triphosphate (the enzyme is involved in tetrahydrobiopterin biosynthesis) [Scherer-Oppliger 1999]; 6-(L-erythro-1,2-dihydroxypropyl 3-triphosphate)-7,8-dihydropterin -> 6-(1,2-dioxopropyl)-5,6,7,8-tetrahydropterin + triphosphate (the enzyme is post-translationally phosphorylated in several Ser residues by protein kinases. The enzyme requires the phosphoserine 19 residue for maximal activity under in vivo conditions. Mutant enzymes with alterations in the protein kinase recognition site, phosphoserine 19 residue, are not phosphorylated by protein kinase and have reduced activity) [Scherer-Oppliger 1999]; 6-(L-erythro-1,2-dihydroxypropyl 3-triphosphate)-7,8-dihydropterin -> 6-(1,2-dioxopropyl)-5,6,7,8-tetrahydropterin + triphosphate (23 bp exon 3 skipping in transcription rather than post-transcriptional mechanisms is a major cause of the low PTPS protein expression in human macrophages and related cell types. The exon lacking leads to a premature stop codon encoding for a shorter protein instead of the full-length functional enzyme) [Leitner 2003]; 7,8-dihydroneopterin triphosphate -> 6-pyruvoyl-5,6,7,8-tetrahydropterin + triphosphate [Franscini 2004, Iwanaga 2004]; 7,8-dihydroneopterin 3'-triphosphate -> 6-pyruvoyl-5,6,7,8-tetrahydropterin + triphosphate [Park 2015]
Substrates and products in Homo sapiens: 6-(L-erythro-1,2-dihydroxypropyl 3-triphosphate)-7,8-dihydropterin -> 6-(1,2-dioxopropyl)-5,6,7,8-tetrahydropterin + triphosphate [Thöny 1993, Burgisser 1994, Oppliger 1995, Takikawa 1986b, Scherer-Oppliger 1999, Leitner 2003, Bracher 1998, Linscheid 1998]; 7,8-dihydroneopterin triphosphate -> 6-pyruvoyl-5,6,7,8-tetrahydropterin + triphosphate [Guzman 1992, Takikawa 1986a, Ashida 1993, Takikawa 1986b]
Cofactors in Homo sapiens: NADPH (required) [Guzman 1992]
Metals and ions in Homo sapiens: Mg2+ (required) [Thöny 1993, Guzman 1992]; Mg2+ (necessary for activity) [Guzman 1992, Ashida 1993]
Activators (+) in Homo sapiens: NADPH is not necessary for activity [Guzman 1992, Takikawa 1986b]; dithioerythritol (increased catalytic activity with 10 mM) [Takikawa 1986b]
Inhibitors (-) in Homo sapiens: L-monapterin does not inhibit activity [Guzman 1992]; 4-Vinylpyridine (95% inactivation under non-denaturating and non-reducing conditions) [Burgisser 1994]; EDTA (completely inactivates the enzyme by complexation of Mg2+) [Takikawa 1986b]; EDTA [Woo 2002a]
KM in Homo sapiens: 0.01 mM for 6-(L-erythro-1,2-dihydroxypropyl 3-triphosphate)-7,8-dihydropterin [Guzman 1992, Takikawa 1986b]; 0.01 mM for 7,8-dihydroneopterin triphosphate (pH 7.4, 37ºC, shows positive cooperativity) [Guzman 1992]; 0.012 mM for 6-(L-erythro-1,2-dihydroxypropyl 3-triphosphate)-7,8-dihydropterin [Ashida 1993]; 0.0124 mM for 7,8-dihydroneopterin triphosphate (90 KDa protein pH 7.4, 37ºC) [Ashida 1993]; 0.0085 mM for 7,8-dihydroneopterin triphosphate (pH 7.4, 37ºC) [Burgisser 1994]; 0.011 mM for 6-(L-erythro-1,2-dihydroxypropyl 3-triphosphate)-7,8-dihydropterin (wild-type enzyme) [Oppliger 1995]; 0.011 mM for 7,8-dihydroneopterin triphosphate (pH 7.4, 37ºC) [Oppliger 1995]; 0.013 mM for 6-(L-erythro-1,2-dihydroxypropyl 3-triphosphate)-7,8-dihydropterin (mutant enzyme P87L) [Oppliger 1995]; 0.0305 mM for 6-(L-erythro-1,2-dihydroxypropyl 3-triphosphate)-7,8-dihydropterin (mutant enzyme R25Q) [Oppliger 1995]; 0.0308 mM for 6-(L-erythro-1,2-dihydroxypropyl 3-triphosphate)-7,8-dihydropterin (mutant enzyme R16C) [Oppliger 1995]; 0.01 mM for 7,8-dihydroneopterin triphosphate (pH 7.5, 37ºC) [Takikawa 1986b]; 0.0055 mM for 6-(L-erythro-1,2-dihydroxypropyl 3-triphosphate)-7,8-dihydropterin (S19A mutant enzyme) [Scherer-Oppliger 1999]; 0.0081 mM for 6-(L-erythro-1,2-dihydroxypropyl 3-triphosphate)-7,8-dihydropterin (wild-type enzyme) [Scherer-Oppliger 1999]
kcat in Homo sapiens: for dihydroneopterin triphosphate (0.080 mU/min/mg) [Burgisser 1994]; 0.01 s-1 for 6-(L-erythro-1,2-dihydroxypropyl 3-triphosphate)-7,8-dihydropterin (mutant enzyme P87L) [Oppliger 1995]; 0.012 s-1 for 6-(L-erythro-1,2-dihydroxypropyl 3-triphosphate)-7,8-dihydropterin (mutant enzyme R16C) [Oppliger 1995]; 0.02 s-1 for 6-(L-erythro-1,2-dihydroxypropyl 3-triphosphate)-7,8-dihydropterin (mutant enzyme R25Q) [Oppliger 1995]; 0.032 s-1 for 6-(L-erythro-1,2-dihydroxypropyl 3-triphosphate)-7,8-dihydropterin (wild-type enzyme) [Oppliger 1995]
Specific activity in Homo sapiens: 0.0574 µmol/min/mg [Thöny 1993]; 57.4 µmol/min/mg [Thöny 1993]; 40 µmol/min/mg [Guzman 1992]; 0.5167 µmol/min/mg [Ashida 1993]; 0.077 µmol/min/mg [Burgisser 1994]; 0.12 µmol/min/mg [Oppliger 1995]; 0.1 µmol/min/mg [Takikawa 1986b]; 0.00023 µmol/min/mg (SSCR activity) [Woo 2002a]; 0.01303 µmol/min/mg (PTPS activity) [Woo 2002a]; 0.044 µmol/min/mg (R16C mutant enzyme) [Scherer-Oppliger 1999]; 0.074 µmol/min/mg (R25Q mutant enzyme) [Scherer-Oppliger 1999]; 0.12 µmol/min/mg (wild-type enzyme) [Scherer-Oppliger 1999]; 0.129 µmol/min/mg (S19A mutant enzyme) [Scherer-Oppliger 1999]; in cells treated with mixed inflammatory cytokines IFNgamma, TNFalpha and IL-1, PTPS messenger RNA abundance and enzyme activity are 10fold and 3fold higher than in untreated cells, respectively [Linscheid 1998]; 0.0253-0.0255 µmol/min/mg (pH 7.4, 37ºC, no differences observed in the enzyme activity between pregnant and non-pregnant women) [Tachibana 2002]; 10fold more Flag-tag fused PTPS per total protein in cytoplasm compared to nucleus, no activity of Flag-tag fused PTPS in the nucleus [Elzaouk 2004]; 18 microU/mg total protein [Elzaouk 2004]; 5.3 pmol/min/10*10 platelets, PTPS activity does not change significantly after treatment with glucocorticoids in a dose equivalent to at least 100 mg prednisone for at least 7 days, enzyme assays at 37°C [Franscini 2004]; 0.000611 µmol/min/mg (during the third trimester, enzyme assays at 37°C and pH 7.4) [Iwanaga 2004]; 0.000714 µmol/min/mg (during the first trimester, enzyme assays at 37°C and pH 7.4) [Iwanaga 2004]; 0.000782 µmol/min/mg (during the second trimester, enzyme assays at 37°C and pH 7.4) [Iwanaga 2004]
Localisation in Homo sapiens: cytoplasm (immunofluorescence, Western blot analysis) [Elzaouk 2004]; nucleus (immunofluorescence, Western blot analysis) [Elzaouk 2004]
Source tissue in Homo sapiens: liver [Thöny 1993, Guzman 1992, Takikawa 1986a, Auerbach 1997, Burgisser 1994, Takikawa 1986b]; hypophysis [Guzman 1992, Auerbach 1997]; pituitary gland (heat instability, it is present in the anterior pituitary endothelial cells but not in posterior pituitary) [Guzman 1992]; MOLT-4 cell (acute lymphoblastic leukemia cell line, 65% homology with rat enzyme) [Ashida 1993]; fibroblast (cells from patients with BH4 deficiency) [Oppliger 1995]; monocyte [Leitner 2003]; umbilical vein endothelium [Linscheid 1998]; erythrocyte [Tachibana 2002]; SK-N-BE(2) cell (neuroblastoma cells, CRL 2271) [Elzaouk 2004]; blood platelet [Franscini 2004]; chorion (tissue from normal pregnant women) [Iwanaga 2004]
Post-translational modification in Homo sapiens: glycoprotein [Takikawa 1986a]
Variants in Homo sapiens: DELTAV57 (mutant enzyme DELTAV57 is incorrectly folded and thus unstable) [Oppliger 1995]; P87L (phosphorylated, 30% of activity of wild type enzyme) [Oppliger 1995]; R16C (37% of activity of wild type enzyme. Forms stable homomultimers and exhibit significant activity in vitro, but no activity in COS-1 cells) [Oppliger 1995]; R25Q (61% of activity of wild type enzyme. Phosphorylated, forms stable homomultimers and exhibit significant activity in vitro, but no activity in COS-1 cells) [Oppliger 1995]; R87L (has substantial activity but enhanced sensitivity to local unfolding) [Oppliger 1995]; D96N (mutant enzyme that causes PTPS deficiency) [Liu 1998]; R25G (mutant enzyme that causes PTPS deficiency) [Liu 1998]; T106M (mutant enzyme that causes PTPS deficiency) [Liu 1998]; V56M (mutant enzyme that causes PTPS deficiency) [Liu 1998]; V70D (mutant enzyme that causes PTPS deficiency) [Liu 1998]; C10A (50% decrease in activity) [Elzaouk 2004]; Delta1-11 (Flag-tag fused PTPS with N-terminal deletion, 97% decrease in activity) [Elzaouk 2004]; DELTA119-145 (Flag-tag fused PTPS with C-terminal deletion, no detectable activity, no more nuclear staining) [Elzaouk 2004]; DELTA143-145 (Flag-tag fused PTPS with C-terminal deletion, no detectable activity, no more nuclear staining) [Elzaouk 2004]; K143A (35% decrease in activity) [Elzaouk 2004]; fusion protein of PTPS with a N-terminally fused Flag-tag set on 100% of activity, 55% decreased activity of fusion protein of PTPS with a C-terminally fused Flag-tag, 49% increase in activity of fusion protein consisting of PTPS and both N-terminally fused Flag-tag and a N-terminally fused nuclear localization signal [Elzaouk 2004]; R16C (89% decrease in activity) [Elzaouk 2004]; R25Q (96% decrease in activity) [Elzaouk 2004]; compound heterozygous or homozygous mutations are spread over the entire genes for PTS with 44 mutant alleles [Thoeny 2006]; Pts-/- mice rescued by a transgenic introduction of human PTS cDNA under the control of the human promoter of the dopamine beta-hydroxylase represent a mouse model for dopa-responsive dystonia. Mutant mice exhibit motor deficits and manifested a major depletion of tyrosine hydroxylase (TH) labeling in the striatum, with a marked posterior-to-anterior gradient resulting in near total loss caudally. Within the regions of remaining TH staining in the striatum, there is a greater loss of TH labeling in striosomes than in the surrounding matrix. The predominant loss of TH expression in striosomes occurrs during the early postnatal period, when motor symptoms first appear [Sato 2008]
Subunits in Homo sapiens: x * 16000, SDS-PAGE and electrospray ionization-mass spectometry [Thöny 1993, Burgisser 1994]; pentamer (5 * 16000, SDS-PAGE) [Thöny 1993]; pentamer (5 * 16257, electrospray ionization-mass spectrometry) [Thöny 1993]; x * 16500, SDS-PAGE [Guzman 1992]; tetramer (4 * 16500, SDS-PAGE) [Guzman 1992]; x * 19000, SDS-PAGE [Takikawa 1986a, Takikawa 1986b]; tetramer (4 * 19000, SDS-PAGE) [Takikawa 1986a, Takikawa 1986b]; x * 17000, SDS-PAGE [Ashida 1993]; tetramer (4 * 17000, SDS-PAGE) [Ashida 1993]; hexamer (6 * 97000, SDS-PAGE) [Burgisser 1994]; hexamer (6 * 16254, electron-ionization mass spectrometry) [Burgisser 1994]; trimer (3 * 47000, SDS-PAGE) [Burgisser 1994]; x * 16199, mutant protein R16C, electrospray mass spectrometry [Oppliger 1995]; x * 16224, mutant protein R25Q, electrospray mass spectrometry [Oppliger 1995]; dimer (2 * or 1 * 16255, wild-type enzyme occurs as monomeric or dimeric form, electrospray mass spectrometry) [Oppliger 1995]; monomer (1 * or 2 * 16255, wild-type enzyme occurs as monomeric or dimeric form, electrospray mass spectrometry) [Oppliger 1995]; x * 25000, SDS-PAGE [Park 2015]
Molecular weight in Homo sapiens: 16000 Da (5 * 16000, SDS-PAGE) [Thöny 1993]; 16000 Da (x * 16000, SDS-PAGE and electrospray ionization-mass spectometry) [Thöny 1993, Burgisser 1994]; 16257 Da (5 * 16257, electrospray ionization-mass spectrometry) [Thöny 1993]; 83000 Da (gel filtration) [Thöny 1993]; 16500 Da (4 * 16500, SDS-PAGE) [Guzman 1992]; 16500 Da (x * 16500, SDS-PAGE) [Guzman 1992]; 68000 Da (gel filtration) [Guzman 1992]; 19000 Da (x * 19000, SDS-PAGE) [Takikawa 1986a, Takikawa 1986b]; 19000 Da (4 * 19000, SDS-PAGE) [Takikawa 1986a, Takikawa 1986b]; 83000 Da [Takikawa 1986a]; 17000 Da (x * 17000, SDS-PAGE) [Ashida 1993]; 17000 Da (4 * 17000, SDS-PAGE) [Ashida 1993]; 90000 Da (gel filtration) [Ashida 1993]; 16254 Da (6 * 16254, electron-ionization mass spectrometry) [Burgisser 1994]; 47000 Da (3 * 47000, SDS-PAGE) [Burgisser 1994]; 97000 Da (6 * 97000, SDS-PAGE) [Burgisser 1994]; 16199 Da (x * 16199, mutant protein R16C, electrospray mass spectrometry) [Oppliger 1995]; 16224 Da (x * 16224, mutant protein R25Q, electrospray mass spectrometry) [Oppliger 1995]; 16255 Da (1 * or 2 * 16255, wild-type enzyme occurs as monomeric or dimeric form, electrospray mass spectrometry) [Oppliger 1995]; 16255 Da (2 * or 1 * 16255, wild-type enzyme occurs as monomeric or dimeric form, electrospray mass spectrometry) [Oppliger 1995]; 83000 Da (gel filtration, seems to have 4 identical subunits) [Takikawa 1986b]
pH optimum in Homo sapiens: 7.5 [Guzman 1992, Takikawa 1986b]; 7.5 (in Tris-HCl 100 mM) [Guzman 1992, Takikawa 1986b]; 7.5-8 [Ashida 1993]
Temperature optimum in Homo sapiens: 37 °C (assay at) [Guzman 1992, Takikawa 1986a, Takikawa 1986b]
Thermal stability in Homo sapiens: the human pituitary gland enzyme is heat instable in contrast to the enzyme from human, rat and salmon liver, and Drosophila heads [Guzman 1992]; 80 °C (stable) [Burgisser 1994]; 80 °C [Woo 2002a]
Stability in Homo sapiens: stable at all steps of purification [Guzman 1992]
Storage in Homo sapiens: -20ºC and -70ºC, Tris HCl, several months, stable [Takikawa 1986a, Takikawa 1986b]; -70°C, stable for several months [Takikawa 1986b]
Crystal structure in Homo sapiens: X-ray crystallography [Bracher 1998]
Cloning in Homo sapiens: expression in Escherichia coli [Thöny 1993, Bracher 1998]; cloned in Escherichia coli [Ashida 1993]; expressed as maltose-binding-6-pyruvoyl-tetrahydropterin-synthase fusion protein [Burgisser 1994]; expression in Escherichia coli and COS-1 cells, wild-type enzyme and 4 naturally occurring mutants [Oppliger 1995]; expression in Cos-1 cells [Elzaouk 2004]; expressed in Escherichia coli BL21(DE3) cells [Park 2015]
Purification in Homo sapiens: affinity chromatography, gel filtration, SDS-PAGE [Thöny 1993]; ammonium sulfate precipitation, DEAE-Sephadex A50 column [Guzman 1992]; ammonium sulfate precipitation, hydroxyapatite column, gel filtration, DEAE-Fractogel 650S column, SDS-PAGE [Takikawa 1986a, Takikawa 1986b]; affinity chromatography, gel filtration [Ashida 1993]; affinity chromatography, gel filtration , SDS-PAGE [Burgisser 1994]; extraction, chromatography on an amylose resin column [Bracher 1998]
Application in Homo sapiens: medicine (lack of tetrahydrobiopterin leads to hyperphenylalaninemia and a deficiency of biogenic amine neurotransmitters such as dopamine and serotonin and severe progressive mental retardation) [Thöny 1993]
Natural substrates and products in Rattus norvegicus: 6-(L-erythro-1,2-dihydroxypropyl 3-triphosphate)-7,8-dihydropterin -> 6-(1,2-dioxopropyl)-5,6,7,8-tetrahydropterin + triphosphate (the enzyme catalyzes the second step in the tetrahydrobiopterin biosynthetic pathway) [Thöny 1993, Ploom 1999]; 6-(L-erythro-1,2-dihydroxypropyl 3-triphosphate)-7,8-dihydropterin -> 6-(1,2-dioxopropyl)-5,6,7,8-tetrahydropterin + triphosphate (the enzyme is involved in tetrahydrobiopterin biosynthesis) [Burgisser 1995]; 7,8-dihydroneopterin triphosphate -> 6-pyruvoyl-5,6,7,8-tetrahydropterin + triphosphate (assay at) [Burgisser 1995, Inoue 1991]; 6-(L-erythro-1,2-dihydroxypropyl 3-triphosphate)-7,8-dihydropterin -> 6-(1,2-dioxopropyl)-5,6,7,8-tetrahydropterin + triphosphate [Burgisser 1994]; 6-(L-erythro-1,2-dihydroxypropyl 3-triphosphate)-7,8-dihydropterin -> 6-(1,2-dioxopropyl)-5,6,7,8-tetrahydropterin + triphosphate (the enzyme has six active sites located at the interface of three subunits. The enzyme contains an intersubunit catalytic triad motif composed of the amino acid residues Cys A42, His B89 and Asp B88 which is involved in the abstraction of protons from the substrate side-chain carbons. The gamma and beta phosphates of the substrate are essential for substrate binding and enhance the catalytic efficiency) [Ploom 1999]
Substrates and products in Rattus norvegicus: 6-(L-erythro-1,2-dihydroxypropyl 3-triphosphate)-7,8-dihydropterin -> 6-(1,2-dioxopropyl)-5,6,7,8-tetrahydropterin + triphosphate [Thöny 1993, Burgisser 1995, Ploom 1999]; 7,8-dihydroneopterin triphosphate -> 6-pyruvoyl-5,6,7,8-tetrahydropterin + triphosphate [Burgisser 1995, Inoue 1991]; 6-(L-erythro-1,2-dihydroxypropyl 3-monophosphate)-7,8-dihydropterin -> 6-(1,2-dioxopropyl)-5,6,7,8-tetrahydropterin + monophosphate (the binding constant is 225fold increased with respect to the natural substrate) [Ploom 1999]
Metals and ions in Rattus norvegicus: Mg2+ (required) [Thöny 1993]; Zn2+ [Thöny 1993]; Ca2+ (less than 15% of activity with Mg2+ with 5 mM) [Burgisser 1995]; Co2+ (free metal enzyme activity reaches 60% of activity of wild type with 0.50 mM and concentrations higher than 0.15 mM completely inactivates the enzyme. Less than 15% of activity with Mg2+ with 5 mM) [Burgisser 1995]; Mg2+ (free metal enzyme activity is 15% of the wild type with 8 mM, it is not bound to the enzyme) [Burgisser 1995]; Mn2+ (less than 15% of activity with Mg2+ with 5 mM) [Burgisser 1995]; Cu2+, Fe2+, less than 15% of activity with Mg2+ with 5 mM of each ion [Burgisser 1995]; Ni2+ (71% of the activity with Mg2+ with NiCl2, 5 mM) [Burgisser 1995]; Zn2+ (the zinc/enzyme-subunit ratio of the wild-type enzyme is 0.8) [Burgisser 1995]; Zn2+ (free metal enzyme activity reaches 85% of activity of wild type with 0.05 mM and 8 mM Mg2+) [Burgisser 1995]; Zn2+ (bound to the enzyme) [Burgisser 1995]; Zn2+ (concentrations higher than 0.15 mM completely inactivates the enzyme) [Burgisser 1995]; Zn2+ (bound to the Nepsilon-atoms of the three His residues HisA23, HisA48, and HisA50, one to each of the two active sites) [Auerbach 1997]; Ca2+ (65% of the activity with equal concentration of Mg2+) [Inoue 1991]; Mg2+ (optimum concentration is 8 mM) [Inoue 1991]
Activators (+) in Rattus norvegicus: dithioerythritol (increased catalytic activity with 10 mM) [Inoue 1991]
Inhibitors (-) in Rattus norvegicus: 4-Vinylpyridine (80% inactivation under non-denaturating and non-reducing conditions) [Burgisser 1994]; ammonium sulfate (50% inactivation at 400 mM) [Inoue 1991]; NaCl 100 mM and KCl 100 mM have no effect on activity [Inoue 1991]
KM in Rattus norvegicus: 0.0005 mM for 7,8-dihydroneopterin triphosphate (mutant E133Q pH 7.4, 37ºC) [Burgisser 1995]; 0.00177 mM for 7,8-dihydroneopterin triphosphate (mutant H89N pH 7.4, 37ºC) [Burgisser 1995]; 0.008 mM for 6-(L-erythro-1,2-dihydroxypropyl 3-triphosphate)-7,8-dihydropterin (wild-type enzyme) [Burgisser 1995, Burgisser 1994]; 0.008 mM for 7,8-dihydroneopterin triphosphate (pH 7.4, 37ºC) [Burgisser 1995, Burgisser 1994]; 5 mM for 6-(L-erythro-1,2-dihydroxypropyl 3-triphosphate)-7,8-dihydropterin (mutant enzyme E133Q) [Burgisser 1995]; 17.7 mM for 6-(L-erythro-1,2-dihydroxypropyl 3-triphosphate)-7,8-dihydropterin (mutant enzyme H89N) [Burgisser 1995]; 0.0091 mM for 6-(L-erythro-1,2-dihydroxypropyl 3-triphosphate)-7,8-dihydropterin [Inoue 1991]; 0.0091 mM for 7,8-dihydroneopterin triphosphate (pH 7.4, 37ºC) [Inoue 1991]; 0.008 mM for 6-(L-erythro-1,2-dihydroxypropyl 3-triphosphate)-7,8-dihydropterin (pH 7.4, 37ยบC) [Ploom 1999]; 1.8 mM for 6-(L-erythro-1,2-dihydroxypropyl 3-monophosphate)-7,8-dihydropterin (pH 7.4, 37ยบC) [Ploom 1999]
kcat in Rattus norvegicus: for dihydroneopterin triphosphate (0.277 mU/min/mg) [Burgisser 1994]
Specific activity in Rattus norvegicus: 0.2766 µmol/min/mg [Burgisser 1994]; 0.2883 µmol/min/mg [Inoue 1991]
Localisation in Rattus norvegicus: cytoplasm (weak staining in immunohistochemistry) [Elzaouk 2004]; nucleus (strong staining in immunohistochemistry) [Elzaouk 2004]
Source tissue in Rattus norvegicus: liver [Thöny 1993, Auerbach 1997, Burgisser 1994, Inoue 1991]; brain [Elzaouk 2004]
Post-translational modification in Rattus norvegicus: mature protein lacks 4 N-terminal amino acids residues [Inoue 1991]
Variants in Rattus norvegicus: C42A (no catalytic activity, complete loss of metal binding site and activity, it is the only Cys in the active site) [Burgisser 1995]; E133Q (1.3% of wild-type activity but similar affinity for the substrate) [Burgisser 1995]; H23L (complete loss of metal binding site and activity) [Burgisser 1995]; H48L (complete loss of metal binding site and activity) [Burgisser 1995]; H50L (complete loss of metal binding site and activity) [Burgisser 1995]; H89N (4.3% of wild-type activity but similar affinity for the substrate) [Burgisser 1995]
Subunits in Rattus norvegicus: x * 15855, calculation from nucleotide sequence [Burgisser 1995]; hexamer [Burgisser 1994, Ploom 1999]; trimer (3 * 15899, electron-ionization mass spectrometry) [Burgisser 1994]; x * 17000, SDS-PAGE [Inoue 1991]; tetramer (4 * 17000, SDS-PAGE) [Inoue 1991]; dimer [Ploom 1999]; each subunit consists of 144 residues with 2497 non-hydrogen atoms [Ploom 1999]
Molecular weight in Rattus norvegicus: 15855 Da (x * 15855, calculation from nucleotide sequence) [Burgisser 1995]; 15899 Da (3 * 15899, electron-ionization mass spectrometry) [Burgisser 1994]; 17000 Da (x * 17000, SDS-PAGE) [Inoue 1991]; 17000 Da (4 * 17000, SDS-PAGE) [Inoue 1991]; 83000 Da (HPLC gel filtration) [Inoue 1991]
pH optimum in Rattus norvegicus: 7.4 (assay at) [Burgisser 1995, Inoue 1991]; 6.5-7 [Inoue 1991]
Temperature optimum in Rattus norvegicus: 37 °C (assay at) [Burgisser 1995, Inoue 1991]
Thermal stability in Rattus norvegicus: 80 °C (stable) [Burgisser 1994]
Storage in Rattus norvegicus: 4ºC, Tris-HCl, 4 weeks, no degradation [Burgisser 1995]; -70°C, stable for at least 1 year [Inoue 1991]
Crystal structure in Rattus norvegicus: X-ray crystallography, sitting drop vapor diffusion [Ploom 1999]
Cloning in Rattus norvegicus: cloned in Escherichia coli [Thöny 1993, Burgisser 1995, Burgisser 1994]; expressed as maltose-binding-6-pyruvoyl-tetrahydropterin-synthase fusion protein [Burgisser 1994]; cloned [Inoue 1991]
Purification in Rattus norvegicus: affinity chromatography, gel filtration, SDS-PAGE [Thöny 1993, Burgisser 1995]; ammonium sulfate precipitation, hydroxyapatite column, butyl-toyopearl chromatography, gel filtration, HPLC ion exchange column [Inoue 1991]

Enzyme: EC 4.2.3.12: 6-pyruvoyltetrahydropterin synthase.
Class: Lyases > Carbon-oxygen lyases > Acting on phosphates
Synonyms: 2-amino-4-oxo-6-(erythro-1',2',3'-trihydroxypropyl)-7,8-dihydroxypterdine triphosphate lyase, 6-(1,2-dioxopropyl)tetrahydropterin synthase, 6-carboxy-5,6,7,8-tetrahydropterin synthase, 6-pyruvoyl tetrahydrobiopterin synthase, 6-pyruvoyl-tetrahydropterin synthase, 6-pyruvoyltetrahydropterin synthase, 6-pyruvoyltetrahydropterin synthase paralog, 6-pyruvoyltetrahydropterin synthase [16-cysteine] (human clone lamda HSY2 gene PCBD subunit), 6-pyruvoyltetrahydropterin synthase [25-glutamine] (human clone lambdaHSY2 gene PCBD subunit), 6-pyruvoyltetrahydropterin synthase [de-57-valine] (human clone lambdaHSY2 gene PCBD subunit), 6-pyruvoyltetrahydropterin synthase-like protein, EC 4.6.1.10, ePTPS, PH0634, PPH4 synthase, PPH4S, protein purple, PTP synthase, PTPS, PTPS homologue, PTPS-III, PTS, pyruvoyltetrahydropterin synthase, SCO 6650, synthase, 6-pyruvoyltetrahydropterin, synthase, 6-pyruvoyltetrahydropterin [16-cysteine] (human clone lamda HSY2 gene PCBD subunit), synthase, 6-pyruvoyltetrahydropterin [25-glutamine] (human clone lamdaHSY2 gene PCBD subunit), synthase, 6-pyruvoyltetrahydropterin [87-leucine] (human clone lamdaHSY2 gene PCBD subunit), synthase, 6-pyruvoyltetrahydropterin [de-57-valine] (human clone lambdaHSY2 gene PCBD subunit)
BRENDA pathways: sulfopterin metabolism
KEGG pathways: Folate biosynthesis
MetaCyc pathways: drosopterin and aurodrosopterin biosynthesis; erythro-tetrahydrobiopterin biosynthesis I; threo-tetrahydrobiopterin biosynthesis
Protein in Homo sapiens: studied in [Thöny 1993, Guzman 1992, Takikawa 1986a, Auerbach 1997, Burgisser 1994, Oppliger 1995, Takikawa 1986b, Woo 2002a, Scherer-Oppliger 1999, Bracher 1998, Liu 1998, Tachibana 2002, Elzaouk 2004, Franscini 2004, Iwanaga 2004, Thoeny 2006, Sato 2008]; PTS (Q03393) (cloned in Escherichia coli) [Ashida 1993]; PTS (Q03393) [Leitner 2003, Linscheid 1998, Park 2015]
Names used in Homo sapiens: 6-pyruvoyl-tetrahydropterin synthase [Elzaouk 2004, Thoeny 2006]; PTPS [Elzaouk 2004, Franscini 2004, Park 2015]; 6-pyruvoyltetrahydropterin synthase [Franscini 2004, Iwanaga 2004, Sato 2008]; PTS [Thoeny 2006, Sato 2008]
Protein in Rattus norvegicus: cloned in Escherichia coli [Thöny 1993, Burgisser 1995]; Pts (P27213) [Auerbach 1997]; studied in [Burgisser 1994, Ploom 1999]; Pts (P27213) (Wistar, cloned) [Inoue 1991]; Wistar rat [Elzaouk 2004]
Names used in Rattus norvegicus: 6-pyruvoyl-tetrahydropterin synthase [Elzaouk 2004]

References:
[Thöny 1993] Thöny, B.; Leimbacher, W.; Blau, N.; Heizmann, C.W.; Burgisser, D. Human liver 6-pyruvoyl-tetrahydropterin synthase: expression of the cDNA, purification and preliminary characterization of the recombinant protein (1993), Adv. Exp. Med. Biol., 338, 187-190.
[Burgisser 1995] Burgisser, D.M.; Thöny, B.; Redweik, U.; Hess, D.; Heizmann, C.W.; Huber, R.; Nar, H. 6-Pyruvoyl tetrahydropterin synthase, an enzyme with a novel type of active site involving both zinc binding and an intersubunit catalytic triad motif. Site-directed mutagenesis of the proposed active center, characterization of the metal binding site and modeling of substrate binding (1995), J. Mol. Biol., 253, 358-369.
[Guzman 1992] Guzman, J.; Redweik, U.; Schoedon, G.; Hunziker, P.; Wiestler, O.D.; Heizmann, C.W.; Blau, N. Purification and characterization of 6-pyruvoyl tetrahydropterin synthase from human pituitary gland (1992), Enzyme, 46, 287-298.
[Takikawa 1986a] Takikawa, S.; Curtius, H.Ch.; Redweik, U.; Ghisla, S. Purification of 6-pyruvoyl-tetrahydropterin synthase from human liver (1986), Biochem. Biophys. Res. Commun., 134, 646-651.
[Ashida 1993] Ashida, A.; Hatakeyama, K.; Kagamiyama, H. cDNA cloning, expression in Escherichia coli and purification of human 6-pyruvoyl-tetrahydropterin synthase (1993), Biochem. Biophys. Res. Commun., 195, 1386-1393.
[Auerbach 1997] Auerbach, G.; Nar, H. The pathway from GTP to tetrahydropterin: three-dimensional structures of GTP cyclohydrolase I and 6-pyruvoyl tetrahydropterin synthase (1997), Biol. Chem., 378, 185-192.
[Burgisser 1994] Burgisser, D.M.; Thöny, B.; Redweik, U.; Hunziker, P.; Heizmann, C.W.; Blau, N. Expression and characterization of recombinant human and rat liver 6-pyruvoyl tetrahydropterin synthase. Modified cysteine residues inhibit the enzyme activity (1994), Eur. J. Biochem., 219, 497-502.
[Oppliger 1995] Oppliger, T.; Thöny, B.; Nar, H.; Burgisser, D.; Huber, R.; Heizmann, C.W.; Blau, N. Structural and functional consequences of mutations in 6-pyruvoyltetrahydropterin synthase causing hyperphenylalaninemia in humans (1995), J. Biol. Chem., 270, 29498-29506.
[Inoue 1991] Inoue, Y.; Kawasaki, Y.; Harada, T.; Hatekeyama, K.; Kagamiyama, H. Purification and cDNA cloning of rat 6-pyruvoyl-tetrahydropterin synthase (1991), J. Biol. Chem., 266, 20791-20796.
[Takikawa 1986b] Takikawa, S.; Curtius, H.C.; Redweik, U.; Leimbacher, W.; Ghisla, S. Biosynthesis of tetrahydropterin. Purification and characterization of 6-pyruvoyl-tetrahydropterin synthase from human liver (1986), Eur. J. Biochem., 161, 295-302.
[Woo 2002a] Woo, H.J.; Hwang, Y.K.; Kim, Y.J.; Kang, J.Y.; Choi, Y.K.; Kim, C.G.; Park, Y.S. Escherichia coli 6-pyruvoyltetrahydropterin synthase ortholog encoded by ygcM has a new catalytic activity for conversion of sepiapterin to 7,8-dihydropterin (2002), FEBS Lett., 523, 234-238.
[Scherer-Oppliger 1999] Scherer-Oppliger, T.; Leimbacher, W.; Blau, N.; Thony, B. Serine 19 of human 6-pyruvoyltetrahydropterin synthase is phosphorylated by cGMP protein kinase II (1999), J. Biol. Chem., 274, 31341-31348.
[Leitner 2003] Leitner, K.L.; Meyer, M.; Leimbacher, W.; Peterbauer, A.; Hofer, S.; Heufler, C.; Mueller, A.; Heller, R.; Werner, E.R.; Thoeny, B.; Werner-Felmayer, G. Low tetrahydrobiopterin biosynthetic capacity of human monocytes is caused by exon skipping in 6-pyruvoyl tetrahydropterin synthase (2003), Biochem. J., 373, 681-688.
[Bracher 1998] Bracher, A.; Eisenreich, W.; Schramek, N.; Ritz, H.; Gotze, E.; Herrmann, A.; Gutlich, M.; Bacher, A. Biosynthesis of pteridines. NMR studies on the reaction mechanisms of GTP cyclohydrolase I, pyruvoyltetrahydropterin synthase, and sepiapterin reductase (1998), J. Biol. Chem., 273, 28132-28141.
[Linscheid 1998] Linscheid, P.; Schaffner, A.; Blau, N.; Schoedon, G. Regulation of 6-pyruvoyltetrahydropterin synthase activity and messenger RNA abundance in human vascular endothelial cells (1998), Circulation, 98, 1703-1706.
[Ploom 1999] Ploom, T.; Thony, B.; Yim, J.; Lee, S.; Nar, H.; Leimbacher, W.; Richardson, J.; Huber, R.; Auerbach, G. Crystallographic and kinetic investigations on the mechanism of 6-pyruvoyl tetrahydropterin synthase (1999), J. Mol. Biol., 286, 851-860.
[Liu 1998] Liu, T.T.; Hsiao, K.J.; Lu, S.F.; Wu, S.J.; Wu, K.F.; Chiang, S.H.; Liu, X.Q.; Chen, R.G.; Yu, W.M. Mutation analysis of the 6-pyruvoyl-tetrahydropterin synthase gene in Chinese hyperphenylalaninemia caused by tetrahydrobiopterin synthesis deficiency (1998), Hum. Mutat., 11, 76-83.
[Tachibana 2002] Tachibana, D.; Fukumasu, H.; Shintaku, H.; Fukumasu, Y.; Yamamasu, S.; Ishiko, O.; Yamano, T.; Ogita, S. Decreased plasma tetrahydrobiopterin in pregnant women is caused by impaired 6-pyruvoyl tetrahydropterin synthase activity (2002), Int. J. Mol. Med., 9, 49-52.
[Elzaouk 2004] Elzaouk, L.; Laufs, S.; Heerklotz, D.; Leimbacher, W.; Blau, N.; Resibois, A.; Thoeny, B. Nuclear localization of tetrahydrobiopterin biosynthetic enzymes (2004), Biochim. Biophys. Acta, 1670, 56-68.
[Franscini 2004] Franscini, N.; Bachli, E.B.; Blau, N.; Fischler, M.; Walter, R.B.; Schaffner, A.; Schoedon, G. Functional tetrahydrobiopterin synthesis in human platelets (2004), Circulation, 110, 186-192.
[Iwanaga 2004] Iwanaga, N.; Yamamasu, S.I.; Tachibana, D.; Nishio, J.; Nakai, Y.; Shintaku, H.; Ishiko, O. Activity of synthetic enzymes of tetrahydrobiopterin in the human placenta (2004), Int. J. Mol. Med., 13, 117-120.
[Thoeny 2006] Thoeny, B.; Blau, N. Mutations in the BH4-metabolizing genes GTP cyclohydrolase I, 6-pyruvoyl-tetrahydropterin synthase, sepiapterin reductase, carbinolamine-4a-dehydratase, and dihydropteridine reductase (2006), Hum. Mutat., 27, 870-878.
[Sato 2008] Sato, K.; Sumi-Ichinose, C.; Kaji, R.; Ikemoto, K.; Nomura, T.; Nagatsu, I.; Ichinose, H.; Ito, M.; Sako, W.; Nagahiro, S.; Graybiel, A.M.; Goto, S. Differential involvement of striosome and matrix dopamine systems in a transgenic model of dopa-responsive dystonia (2008), Proc. Natl. Acad. Sci. USA, 105, 12551-12556.
[Park 2015] Park, E.H.; Lee, W.H.; Jang, M.H.; Kim, M.D. Optimization of expression conditions enhances production of sepiapterin, a precursor for tetrahydrobiopterin biosynthesis, in recombinant Escherichia coli (2015), J. Microbiol. Biotechnol., 25, 1709-1713 .